bmrB regulon
Bacillus subtilis 168, SubtiWiki

leader peptide

Regulator gene: regulator leader peptide
Locus: BSU_09700

Repressed targets (4):
Operon bmrB-bmrX-bmrC-bmrD
  - bmrB (BSU_09700), leader peptide: attenuation
  - bmrX (new_1045199_1045317), peptide: attenuation
  - bmrC (BSU_09710), multidrug ABC transporter (ATP-binding protein): attenuation
  - bmrD (BSU_09720), multidrug ABC transporter (ATP-binding protein): attenuation
